Substance P binding to NK1 receptor triggers adenylate cyclase-activating G protein-coupled receptor signaling pathway (Human)
GO-CAM causal activity model. Organism: Homo sapiens.
Gene products: GNAS, TAC1, TACR1

Steps, upstream to downstream:
1. receptor ligand activity, enabled by TAC1 [direct assay: PMID 1718267]
   input: TACR1 [PMID 1718267]
   occurs in: extracellular region [GO_REF:0000024]
   part of: G protein-coupled receptor signaling pathway [GO_REF:0000024, PMID 11279104]
   directly positively regulates (+) step 2 (TACR1 substance P receptor activity) [direct assay: PMID 11279104]
2. substance P receptor activity, enabled by TACR1 [direct assay: PMID 1718267]
   input: GNAS [PMID 11279104]
   occurs in: plasma membrane [PMID 37968728]
   part of: adenylate cyclase-activating G protein-coupled receptor signaling pathway [GO_REF:0000024, PMID 11279104]
   directly positively regulates (+) step 3 (GNAS G protein activity) [direct assay: PMID 9654151]
3. G protein activity, enabled by GNAS [direct assay: PMID 17110384]
   occurs in: cytoplasmic side of plasma membrane [PMID 12135370]
   part of: adenylate cyclase-activating G protein-coupled receptor signaling pathway [PMID 17110384]